Folate Metabolism in Escherichia coli ABU 83972
Subsystem of iECABU_c1320, a genome-scale metabolic model of Escherichia coli ABU 83972. It holds 9 reactions and 10 genes.

1. Glycolaldehyde dehydrogenase (GCALDD), EC 1.2.1.21
   Glycolaldehyde + H2O + NAD+ -> Glycolate + 2 H+ + NADH  (cytosol)
   Genes: aldA [ECABU_c16500]

2. Aminomethyltransferase (FOMETRi), EC 2.1.2.10
   5-Formyltetrahydrofolate + H+ -> H2O + 5,10-Methenyltetrahydrofolate  (cytosol)
   Genes: ygfA [ECABU_c31940]

3. Methenyltetrahydrofolate cyclohydrolase (MTHFC), EC 3.5.4.9, 1.5.1.15
   H2O + 5,10-Methenyltetrahydrofolate <-> 10-Formyltetrahydrofolate + H+  (cytosol)
   Genes: folD [ECABU_c06100]

4. Formyltetrahydrofolate deformylase (FTHFD), EC 3.5.1.10
   10-Formyltetrahydrofolate + H2O -> Formate + H+ + 5,6,7,8-Tetrahydrofolate  (cytosol)
   Genes: purU [ECABU_c15130]

5. Formate-tetrahydrofolate ligase (FTHFLi), EC 6.3.4.3
   ATP + Formate + 5,6,7,8-Tetrahydrofolate -> 10-Formyltetrahydrofolate + ADP + Phosphate  (cytosol)

6. Glycine Cleavage System (GLYCL), EC 1.4.4.2, 1.8.1.4, 2.1.2.10
   Glycine + NAD+ + 5,6,7,8-Tetrahydrofolate -> CO2 + 5,10-Methylenetetrahydrofolate + NADH + Ammonium  (cytosol)
   Genes: gcvH [ECABU_c31850] and gcvP [ECABU_c31840] and gcvT [ECABU_c31860] and lpdA [ECABU_c01290]

7. Methylenetetrahydrofolate dehydrogenase (NADP) (MTHFD), EC 1.5.1.5
   5,10-Methylenetetrahydrofolate + NADP+ <-> 5,10-Methenyltetrahydrofolate + NADPH  (cytosol)
   Genes: folD [ECABU_c06100]

8. Tetrahydrofolate aminomethyltransferase (THFAT), EC 2.1.2.10
   H2O + 5,10-Methenyltetrahydrofolate -> 5-Formyltetrahydrofolate + H+  (cytosol)
   Genes: glyA [ECABU_c28520]

9. 5,10-methylenetetrahydrofolate reductase (NADH) (MTHFR2), EC 1.5.1.20
   2 H+ + 5,10-Methylenetetrahydrofolate + NADH -> 5-Methyltetrahydrofolate + NAD+  (cytosol)
   Genes: metF [ECABU_c44530]